Text mining of the figure suggests these Homo sapiens genes: CFTR, TLR4, PTEN, IL1B, NLRP3, NLRC4

Caption: The mitochondrial PTEN-succinate axis promotes P. aeruginosa airway infection. (A) Once interacting with surface TLR4 receptor, P. aeruginosa LPS triggers inflammation. Mitochondria become depolarized producing ROS and succinate (yellow circles). This is a tightly regulated process by the CFTR-PTEN complex, which signals through Akt and PI3Kγ/δ to suppress LPS-TLR4-driven inflammation. Succinate leaked into the cytoplasm inhibits PHD, which activates HIF-1α to induce production of pro-IL-1β. In parallel, P. aeruginosa release soluble LPS in the cytoplasm, flagellin or inject T3SS toxins. These activate different inflammasomes, priming caspases and cleavage of pro-IL-1β to produce IL-1β. Gasdermin D form pores in the cell membrane releasing mature IL-1β and causing cell death. Once extracellular, IL-1β induces recruitment of more immune cells to clear infection. (B) Laboratory and P. aeruginosa clinical strains derived from acutely infected patients (e.g., ICU) are more immunostimulatory than host-adapted isolates, such as in CF. (C) The immunosignaling metabolite succinate induces crc-dependent polysaccharide production by repressing glucose catabolism in P. aeruginosa. Extracellular ROS and surface contact also induce c-di-GMP generation, which promotes the synthesis of Pel, Psl and alginate and biofilm production. The pro-gluconeogenic glyoxylate shunt pathway contributes with extracellular polysaccharides production by shunting carbon atoms into glucose synthesis. (D) Insufficient CFTR-PTEN interaction induces excessive succinate release (yellow circles) by immune cells and P. aeruginosa airway adaptation. In healthy individuals (upper panel), the CFTR-PTEN complex regulates the oxidative state of mitochondria. In cystic fibrosis patients (lower panel), lack of membrane CFTR-PTEN induces mitochondrial deregulation, producing ROS and more succinate release. Cytoplasmic succinate is excreted into the extracellular milieu feeding P. aeruginosa. Succinate-stressed P. aeruginosa upregulate anti-oxidant genes, causing metabolic adaptation, extracellular polysaccharide synthesis (color lines) and biofilm production. Biofilm-producing P. aeruginosa attach to the airway parenchyma, which protects them from phagocytes, antibiotics and antibodies.
Paper: Pulmonary Pathogens Adapt to Immune Signaling Metabolites in the Airway. Sebastián A. Riquelme, et al. Front Immunol. 2020;11:385. PMC7082326, Figure 1
Pathway figure: Mitochondrial PTEN-succinate axis promotes P
